Reaction: H2O + 4-Nitrophenyl phenyl phosphonate <-> p-Nitrophenol + Methyl phosphonate (SABIO-RK)

Bos taurus: phosphodiesterase I (EC 3.1.4.1), ENPP3 (P15396). Source: Enzymic hydrolysis of phosphonate esters. Reaction mechanism of intestinal 5'-nucleotide phosphodiesterase (PMID 191060).
  4-Nitrophenyl phenyl phosphonate + H2O => Methyl phosphonate + p-Nitrophenol; tissue intestine; rate law Ping Pong Bi Bi; pH 8, 30 °C; Km(4-Nitrophenyl phenyl phosphonate) 0.066 M, Vmax 0.01417 mol s^-1 g^-1